NMUR1
Type: protein
Organism: Homo sapiens
Identifier: Q9HB89
Protein name: Neuromedin-U receptor 1

Curated causal relations that act on it:
- NMS (Neuromedin-S) up-regulates NMUR1 by binding.
  Evidence (PMID 15635449; Homo sapiens, brain): Here we identify a novel neuropeptide of 36 amino-acid residues in rat brain as an endogenous ligand for the orphan g protein-coupled receptor fm-4/tgr-1, which was identified to date as the neuromedin u (nmu) receptor, and designate this peptide 'neuromedin s (nms)' because it is specifically expressed in the suprachiasmatic nuclei (scn) of the hypothalamus.
- VXJPSOQJNUZHDN-YJFQKBDPSA-N (small molecule) up-regulates the activity of NMUR1 by chemical activation.
  Evidence (PMID 31160049; Homo sapiens, HEK-293A cell; Ligand-GPCR dataset): Here we systematically quantified ligand-induced interactions between 148 GPCRs and all 11 unique G alpha subunit C-termini. For each receptor, we probed chimeric G alpha subunit activation via a transforming growth factor-alpha (TGF alpha) shedding response in HEK293 cells lacking endogenous Gq/11- and G12/13- signaling.   We defined positive coupling if any member of the subfamily scored LogRAi ≥ -1 and negative coupling if all of the members scored LogRAi < -1 (Figure 3A-B). ROC analysis gives AUC = 0.78 (Figure S4A) when considering high-confidence known coupling data and suggested a threshold of LogRAi ≥ -1.0 for defining true couplings.   The score associated to this interaction has a LogRAi ≥ -1.0.